A human signalling or metabolic network element (an asterisk marks a variant)

Definition:
EWSR1-ERG => IGF1

Steps:
Step 1: EWSR1-ERG (ERG*) induces expression of IGF1.

Variants:
  2078v2 (EWSR1-ERG)  EWSR1-ERG fusion

Genes:
  ERG; ERG, ETS transcription factor (GeneID 2078)
  IGF1; insulin like growth factor 1 (GeneID 3479)

Name of this network: EWSR1-ERG fusion to transcriptional activation
KEGG network element N00135, Homo sapiens
Type: Variant

Network maps:
  Transcription (cancer) (nt06240)

Diseases:
  Ewing sarcoma (H00035)

References:
  Cironi L et al. IGF1 is a common target gene of Ewing's sarcoma fusion proteins in mesenchymal progenitor cells. PLoS One 3:e2634 (2008) PMID:18648544
  Aman P. Fusion oncogenes in tumor development. Semin Cancer Biol 15:236-43 (2005) PMID:15826838
  Helman LJ and Meltzer P. Mechanisms of sarcoma development. Nat Rev Cancer 3:685-94 (2003) PMID:12951587
